An enzyme

## Reaction
- (1) an N-acyl-aliphatic-L-amino acid + H2O = an aliphatic L-amino acid + a carboxylate
- (2) an N-acetyl-L-cysteine-S-conjugate + H2O = an L-cysteine-S-conjugate + acetate

## Reactions in KEGG
- S-Substituted N-acetyl-L-cysteine + H2O <=> S-Substituted L-cysteine + Acetate (R10553)
- N-Acetylornithine + H2O <=> Acetate + L-Ornithine (R00669)
- N-Acyl-L-amino acid + H2O <=> Carboxylate + L-Amino acid (R01263)

## Substrates
- N-acyl-aliphatic-L-amino acid; H2O; N-acetyl-L-cysteine-S-conjugate

## Products
- aliphatic L-amino acid; carboxylate; L-cysteine-S-conjugate; acetate

## Pathways
- Arginine biosynthesis (map00220)
- Metabolic pathways (map01100)
- Biosynthesis of secondary metabolites (map01110)

The enzyme described above: N-acyl-aliphatic-L-amino acid amidohydrolase
EC 3.5.1.14
Class: Hydrolases > Acting on carbon-nitrogen bonds, other than peptide bonds > In linear amides
Systematic name: N-acyl-aliphatic-L-amino acid amidohydrolase (carboxylate-forming)
Also called: aminoacylase 1; aminoacylase I; dehydropeptidase II; histozyme; hippuricase; benzamidase; acylase I; hippurase; amido acid deacylase; L-aminoacylase; acylase; aminoacylase; L-amino-acid acylase; alpha-N-acylaminoacid hydrolase; long acyl amidoacylase; short acyl amidoacylase; ACY1 (gene name); N-acyl-L-amino-acid amidohydrolase

## Comment
- Contains Zn2+. The enzyme is found in animals and is involved in the hydrolysis of N-acylated or N-acetylated amino acids (except L-aspartate). It acts on mercapturic acids (S-conjugates of N-acetyl-L-cysteine) and neutral aliphatic N-acyl-alpha-amino acids. Some bacterial aminoacylases demonstrate substrate specificity of both EC 3.5.1.14 and EC 3.5.1.114. cf. EC 3.5.1.15, aspartoacylase and EC 3.5.1.114, N-acyl-aromatic-L-amino acid amidohydrolase.

## Orthologs
- aminoacylase (ACY1, K14677): human ABHD14A-ACY1, ACY1; Arabidopsis AT1G44180, AT1G44820, AQI

## History
- EC 3.5.1.14 created 1965, modified 2013

## References
- BIRNBAUM SM et al. Specificity of amino acid acylases. J Biol Chem 194:455-70 (1952) PMID:14927637
- FONES WS and LEE M. Hydrolysis of N-acyl derivatives of alanine and phenylalanine by acylase I and carboxypeptidase. J Biol Chem 201:847-56 (1953) PMID:13061423
- Henseling J and Rohm KH. Aminoacylase I from hog kidney: anion effects and the pH dependence of kinetic parameters. Biochim Biophys Acta 959:370-7 (1988) PMID:3355856
- Heese D et al. Nuclear magnetic relaxation studies of the role of the metal ion in Mn2(+)-substituted aminoacylase I. Eur J Biochem 188:175-80 (1990) PMID:2318199
- Palm GJ and Rohm KH. Aminoacylase I from porcine kidney: identification and characterization of two major protein domains. J Protein Chem 14:233-40 (1995) PMID:7662111
- Uttamsingh V et al. Acylase I-catalyzed deacetylation of N-acetyl-L-cysteine and S-alkyl-N-acetyl-L-cysteines. Chem Res Toxicol 11:800-9 (1998) PMID:9671543
- Lindner H et al. The distribution of aminoacylase I among mammalian species and localization of the enzyme in porcine kidney. Biochimie 82:129-37 (2000) PMID:10727768
